DNA methylation and histone acetylation involved in OA‐FLS inflammation
The emerging role of fibroblast‐like synoviocytes‐mediated synovitis in osteoarthritis: An update. Dafei Han, et al. J Cell Mol Med. 2020 Sep;24(17):9518-9532. PMC7520283, F2

DNA methylation and histone acetylation involved in OA‐FLS inflammation. 5‐AzadC, a DNA methyltransferase inhibitor, up‐regulated miR‐146a by decreasing binding affinity between NF‐κB transcription factors and the hypermethylated miR‐146a regulatory regions. Dnmt3a, a DNA methyltransferase, increased the IL‐6 promoter methylation then suppressed IL‐6 production. Anacardic acid, a histone acetyltransferase inhibitor, decreased histone acetylation and binding of HAT1 and CBP on the IL‐6 promoter then suppressed IL‐6 expression. leptin promoted IL‐8 expression through the leptin receptor (OBRI), JAK2, STAT3 pathway as well as the initiation of IRSI, PI3K, Akt, NF‐κB‐dependent pathway and the following recruitment of p300. 15d‐PGJ2 inhibited IL‐1β‐induced COX‐2 production by suppressing H3 acetylation at the COX‐2 promoter through repressed HAT p300 recruitment. HDAC inhibitors (SAHA, LBH589) promoted the binding between the transcription factor NF‐κB and the miR‐146a promoter, subsequently increasing miR‐146a expression levels. Denbinobin increased miR‐146a expression, leading to a decreased monocyte adhesion by reducing the IL‐1β‐induced ICAM‐1, VCAM‐1 through regulated NF‐κB‐binding sites positioned within the miR‐146a promoter region. Anacardic acid attenuated denbinobin‐mediated increase in the HAT activity, histone H3 acetylation at both the NF‐κB‐binding sites and miR‐146a expression. HDAC4 promoted IL‐1‐induced mPGES‐1 production by up‐regulation of Egr‐1 transcriptional activity

Possible Homo sapiens genes, matched automatically to the figure's text: IL1B, JAK2, IRS1, TRAF6, STAT3, EGR1, ICAM1, VCAM1
